Organism: Bacillales
Source: RegPrecise 3
Regulator type: Transcription factor
Regulation mode: activator
Genomes: Bacillus subtilis subsp. subtilis str. 168 (8 genes); Bacillus licheniformis DSM 13 (8 genes)
Most common sites: TCTGTTATCGGTAACAAA, TCTGTTATCGGTAACAGG, TCTGTTACCGGTAACAGG, TCTGTTACCGTTAACAGC

Regulated gene orthologs, most conserved first:
- mdxE (Maltose/Maltodextrin ABC transporter, substrate binding protein): 2 of 2 genomes (BSU34610, BLi00659)
- mdxF (Maltose/Maltodextrin ABC transporter, permease protein): 2 of 2 genomes (BSU34600, BLi00660)
- mdxG (Maltose/Maltodextrin ABC transporter, permease protein): 2 of 2 genomes (BSU34590, BLi00661)
- malA (Putative maltodextrin utilization protein): 2 of 2 genomes (BSU34580, BLi00662)
- malK (Maltose phosphorylase (EC 2.4.1.8)): 2 of 2 genomes (BSU34570, BLi00663)
- malL (Oligo-1,4-1,6-alpha-glucosidase (sucrase-maltase-isomaltase)): 2 of 2 genomes (BSU34560, BLi00664)
- pgcM (Beta-phosphoglucomutase (EC 5.4.2.6)): 2 of 2 genomes (BSU34550, BLi00665)
- mdxD (Intracellular maltogenic amylase): 2 of 2 genomes (BSU34620, BLi00658)

Regulog: MdxR - Bacillales
Biological process: Maltodextrin utilization; Maltose utilization
Effector: Maltose
Regulator family: LacI
